Zearalenone biosynthesis (Gibberella zeae)
GO-CAM causal activity model. Organism: Fusarium graminearum PH-1.

Activities:
1. transcription regulator activator activity, enabled by ZEB2 [mutant phenotype: PMID 16262793]
   part of: zearalenone biosynthetic process [PMID 16262793]
   directly positively regulates (+) step 2 (ZEA2 polyketide synthase activity) [mutant phenotype: 16262793]; step 3 (ZEA1 catalytic activity) [mutant phenotype: 16262793]; step 4 (ZEB1 oxidoreductase activity) [mutant phenotype: 16262793]

2. polyketide synthase activity, enabled by ZEA2 [mutant phenotype: PMID 16517624]
   input: acetyl-CoA [PMID 16517624]; malonyl-CoA [PMID 16517824]
   part of: zearalenone biosynthetic process [PMID 16517624]
   provides input for step 3 (ZEA1 catalytic activity) [mutant phenotype: 16517624]

3. catalytic activity, enabled by ZEA1 [direct assay: PMID 16517624]
   input: malonyl-CoA [PMID 16517624]
   part of: zearalenone biosynthetic process [PMID 16517624]
   provides input for step 4 (ZEB1 oxidoreductase activity) [direct assay: 16517624]

4. oxidoreductase activity, enabled by ZEB1 [mutant phenotype: PMID 16262793]
   output: zearalenone [PMID 16262793]
   part of: zearalenone biosynthetic process [PMID 16262793]

Gene products: ZEA1, ZEA2, ZEB1, ZEB2